Relations of Homo sapiens CDH23 in Comparative Toxicogenomics Database, through Pathway Commons
Pathway Commons computed the links between genes from records about chemicals. Many just mean that two genes share a chemical or a treatment in the cited papers.

CDH23 has its expression controlled by NOG [PMID 27188386].
CDH23 is affected by 4,4'-sulfonyldiphenol [PMID 31601247]; Aflatoxin B2 alpha [PMID 30157460]; Arsenic Trioxide [PMID 20458559]; CGP 52608 [PMID 28238834]; Licochalcone B [PMID 33647349]; Resveratrol [PMID 25888808]; acrylamide [PMID 28959563, 32763439]; aflatoxin B1 [PMID 27153756, 30157460, 31555880]; aristolochic acid A [PMID 33212167]; benzo[a]pyrene [PMID 22228805, 27901495, 30157460, 31555880, 32234424]; benzo[e]pyrene [PMID 30157460]; bis(2-ethylhexyl) phthalate [PMID 31163220]; bisphenol A [PMID 25181051, 30816183, 31601247, 31715268]; clorgyline [PMID 19691856]; dorsomorphin [PMID 27188386]; doxorubicin [PMID 29803840]; methapyrilene [PMID 30157460, 31555880]; phenylmercury acetate [PMID 26272509, 27188386]; propanal [PMID 26079696]; silicon dioxide [PMID 25895662]; sodium arsenite [PMID 34032870, 37682722]; tebuconazole [PMID 30458266]; trichostatin A [PMID 24935251]; valproic acid [PMID 24935251, 27188386, 29154799].
CDH23 is in a complex with RORA.